Category: ERK/AP-1 signaling pathway
Organism: Homo sapiens
Source: CPAD, pathway

Members (3):
- CXCL12, CXCR4, IL13